Pathway figure: Visualization of selected miRNA targeting events on the insulin signaling pathway (from WikiPathways)
Paper: Extracellular RNAs Are Associated With Insulin Resistance and Metabolic Phenotypes. Ravi Shah, et al. Diabetes Care. 2017 Apr;40(4):546-553. PMC5360281, F2
Candidate Homo sapiens genes, from OCR of the figure and alias matching: INSR, IRS1, SHC1, IRS2, SHC2, RRAD, IRS4, SHC3, TSC1, TSC2, AKT2, RHEB, FLOT1, SORBS1, FLOT2, CBL, STXBP1, CBLB, STXBP2, SRF, CBLC, CRK, STXBP4, FOS, RAPGEF1, VAMP2, JUN, SNAP23, SNAP25, MYO1C, PFKM, PRKCA, PTPRE, PFKL, TBC1D4, PRKCD, PTEN, GYS2, PRKCI, PTPN11, EHD1, NPPA, IK, XBP1

Caption: Visualization of selected miRNA targeting events on the insulin signaling pathway (from WikiPathways). The genes targeted by miRNA per pathway, as counted in Supplementary Table 3, are visualized in this figure for selected pathways. Pathway was imported into Cytoscape from WikiPathways, and ID mapping was performed to obtain Entrez Gene identifiers for each gene. An intermediate file from the Pathway Finder tool was parsed and imported into Cytoscape to supply the mappings between Entrez Gene and the selected set of miRNAs. A visual style was defined in Cytoscape to highlight any gene targeted by these miRNAs in preferential order: miR-122 (blue), miR-192 (red), and any of the other 14 possible miRNAs (gray). Other selected pathways from WikiPathways are shown in Supplementary Fig. 1.
